VPS37D (vacuolar protein sorting 37 homolog D (S. cerevisiae))
Signalling relations curated in SPIKE. Organism: Homo sapiens.

Interacts with: CEP55 (Y2H) [PMID 17853893]